MNXR119879: reaction in the MetaNetX namespace

Reaction: NADH + H(+) + 3-oxo-(6Z,9Z,12Z,15Z,18Z,21Z)-tetracosahexaenoyl-CoA = (S)-3-hydroxy-(6Z,9Z,12Z,15Z,18Z,21Z)-tetracosahexaenoyl-CoA + NAD(+)
Mass and charge balanced.
Compounds:
- NADH (MNXM10; chebi:57945), C21H27N7O14P2, charge -2, SMILES NC(=O)C1=CN([C@@H]2O[C@H](COP(=O)([O-])OP(=O)([O-])OC[C@H]3O[C@@H](N4C=NC5=C4N=CN=C5N)[C@H](O)[C@@H]3O)[C@@H](O)[C@H]2O)C=CC1
- H(+) (MNXM1; mnx:PROTON), H, charge 1, SMILES [H+]
- 3-oxo-(6Z,9Z,12Z,15Z,18Z,21Z)-tetracosahexaenoyl-CoA (MNXM91783; chebi:74304), C45H64N7O18P3S, charge -4, SMILES CC/C=C\C/C=C\C/C=C\C/C=C\C/C=C\C/C=C\CCC(=O)CC(=O)SCCNC(=O)CCNC(=O)[C@H](O)C(C)(C)COP(=O)([O-])OP(=O)([O-])OC[C@H]1O[C@@H](N2C=NC3=C2N=CN=C3N)[C@H](O)[C@@H]1OP(=O)([O-])[O-]
- (S)-3-hydroxy-(6Z,9Z,12Z,15Z,18Z,21Z)-tetracosahexaenoyl-CoA (MNXM162515; chebi:76356), C45H66N7O18P3S, charge -4, SMILES CC/C=C\C/C=C\C/C=C\C/C=C\C/C=C\C/C=C\CC[C@H](O)CC(=O)SCCNC(=O)CCNC(=O)[C@H](O)C(C)(C)COP(=O)([O-])OP(=O)([O-])OC[C@H]1O[C@@H](N2C=NC3=C2N=CN=C3N)[C@H](O)[C@@H]1OP(=O)([O-])[O-]
- NAD(+) (MNXM8; chebi:57540), C21H26N7O14P2, charge -1, SMILES NC(=O)C1=CC=C[N+]([C@@H]2O[C@H](COP(=O)([O-])OP(=O)([O-])OC[C@H]3O[C@@H](N4C=NC5=C4N=CN=C5N)[C@H](O)[C@@H]3O)[C@@H](O)[C@H]2O)=C1
EC numbers: 1.1.1

The same reaction in each source database:
- MetaCyc RXN-16136: (3S,6Z,9Z,12Z,15Z,18Z,21Z)-3-hydroxytetracosahexaenoyl-CoA + NAD+ => (6Z,9Z,12Z,15Z,18Z,21Z)-3-oxotetracosahexaenoyl-CoA + NADH + H+
- Rhea 39127: (S)-3-hydroxy-(6Z,9Z,12Z,15Z,18Z,21Z)-tetracosahexaenoyl-CoA + NAD(+) = 3-oxo-(6Z,9Z,12Z,15Z,18Z,21Z)-tetracosahexaenoyl-CoA + NADH + H(+)
- ModelSEED rxn41893: NAD + (3S,6Z,9Z,12Z,15Z,18Z,21Z)-3-hydroxytetracosa-6,9,12,15,18,21-hexaenoyl-CoA = NADH + H+ + (6Z,9Z,12Z,15Z,18Z,21Z)-3-Oxotetracosahexa-6,9,12,15,18,21-enoyl-CoA
- VMH RE3141X: Nicotinamide adenine dinucleotide + (3S)-hydroxy-tetracosa-6,9,12,15,18,21-all-cis-hexaenoyl-CoA => h + Nicotinamide adenine dinucleotide - reduced + 3-oxo-all-cis-6,9,12,15,18,21-tetracosahexaenoyl-CoA
